MNXR105389: Virtual reaction/potential definition

Reaction: 7 S-adenosyl-L-homocysteine (MNXM1102167) + CO2 (MNXM13) + 6 an alkane (MNXM730253) = 7 S-adenosyl-L-methionine (MNXM1363767) + 2 H2O (WATER)
Not balanced or not checked.
Compounds:
- S-adenosyl-L-homocysteine (MNXM1102167; chebi:57856), C14H20N6O5S, charge 0, SMILES NC1=NC=NC2=C1N=CN2[C@@H]1O[C@H](CSCC[C@H]([NH3+])C(=O)[O-])[C@@H](O)[C@H]1O
- CO2 (MNXM13; chebi:16526), CO2, charge 0, SMILES O=C=O
- an alkane (MNXM730253; chebi:18310), CH3*, charge 0, SMILES [*]C
- S-adenosyl-L-methionine (MNXM1363767; chebi:59789), C15H23N6O5S, charge 1, SMILES C[S+](CC[C@H]([NH3+])C(=O)[O-])C[C@H]1O[C@@H](N2C=NC3=C2N=CN=C3N)[C@H](O)[C@@H]1O
- H2O (WATER; mnx:WATER), H2O, charge 0, SMILES [H]O[H]

The same reaction in each source database:
- BiGG r0800 (Virtual reaction/potential definition): 7 S-Adenosyl-L-homocysteine + CO2 CO2 + 7 H+ + 6 Activated methyl group = 7 S-Adenosyl-L-methionine + 2 H2O H2O
